Electrogenic sodium bicarbonate cotransporter 4 (gene SLC4A5, UniProt Q9BY07, HMDBP05675, locus 2p13); also called NBCe2, Solute carrier family 4 member 5

Organism: Homo sapiens
Type: transporter
Location: Multi-pass membrane protein; Apical cell membrane
General function: Involved in anion transport
Specific function: Mediates sodium- and bicarbonate-dependent electrogenic sodium bicarbonate cotransport, with a Na(+):HCO3(-) stoichiometry of 2:1. May have a housekeeping function in regulating the pH of tissues in which it is expressed. May play a role in mediating Na(+):HCO3(-) cotransport in hepatocytes and intrahepatic cholangiocytes. Also may be important in protecting the renal paranchyma from alterations in urine pH
Domains: Band_3_cyto; (PF07565), HCO3_cotransp (PF00955)

Associated metabolites:
Hydrogen carbonate; Sodium

Gene Ontology:
Component: cell part; membrane; membrane part; intrinsic to membrane; integral to membrane
Function: anion:anion antiporter activity; anion transmembrane transporter activity; inorganic anion exchanger activity; ion transmembrane transporter activity; substrate-specific transmembrane transporter activity; transmembrane transporter activity; transporter activity
Process: anion transport; ion transport; transport; establishment of localization

References:
PMID 15489334, PMID 17715183, PMID 10978526, PMID 11087115, PMID 12063394, PMID 11788353, PMID 11997242, PMID 12388414